Data on one enzyme class from the literature (BRENDA) (part 5 of 6)
Reaction: ATP + D-ribose 5-phosphate = AMP + 5-phospho-alpha-D-ribose 1-diphosphate

Subunits:
- expression of the five PRS genes individually in an Escherichia coli PRPP-less strain shows that a single PRS gene product has no PRPP synthase activity. Certain pairwise combinations of subunits produce an active enzyme, yeast PRPP synthase requires at least three different subunits to be stable in vitro; Saccharomyces cerevisiae [Hove-Jensen 2004b]
- from X-ray diffraction, the structure is determined to be an hexamer; Bacillus subtilis [Eriksen 2002]
- the allosteric regulatory site is composed of conserved residues Gln135, Asp143, Asn144 and Ser308-Phe313 of one subunit, residues Lys100-Arg104 of the flexible loop of the second subunit, and residues Ser47, Arg49, Ala80 and Ser81 of the third subunit, quarternary enzyme structure, modelling, overview; Homo sapiens [Li 2007]
- the functional form of the enzyme is a homohexamer; Bacillus subtilis [Becker 2001, Eriksen 2000]
- the molecular mass of the enzyme corresponds to about 30 subunits, six times larger than a pentamer which is the smallest active oligomer known; Salmonella enterica subsp. enterica serovar Typhimurium [Jarori 1995]
- three catalytic isoenzymes of identical length and two PRPP synthetase-associated proteins of 39000 and 41000 Da; Homo sapiens [Becker 2001]
- x * 30400, sedimentation equilibrium analysis of enzyme dissociated in 6 M guanidine hydrochloride; Salmonella enterica subsp. enterica serovar Typhimurium [Schubert 1975]
- x * 32000, SDS-PAGE; Homo sapiens [Becker 1975]
- x * 32000-35000, SDS-PAGE; Salmonella enterica subsp. enterica serovar Typhimurium [Switzer 1974]
- x * 33800, SDS-PAGE; Salmonella enterica subsp. enterica serovar Typhimurium [Schubert 1975]
- x * 34000 + x * 38000 + x * 40000, SDS-PAGE, the 34000 Da subunit is the catalytic subunit; Rattus norvegicus [Kita 1989]
- x * 34000 + x * 39000 + x * 41000, SDS-PAGE, the 34000 Da subunit is the catalytic subunit which appears as PRSI or PRSII; Rattus norvegicus [Tatibana 1995]
- x * 34000, SDS-PAGE, cloned and purified isoenzymes PRSI and PRSII; Rattus norvegicus [Ishijima 1991]
- x * 34288, sequence calculation, three-dimensional structure analysis; Escherichia coli [Timofeev 2015]
- x * 34500, SDS-PAGE; Homo sapiens [Switzer 1974]
- x * 34600, isoenzyme PRSII; Homo sapiens [Becker 2001]
- x * 34700, isoenzyme PRSI; Homo sapiens [Becker 2001]
- x * 36300, calculated from sequence; Hevea brasiliensis [Yu 2017]
- x * 40000, SDS-PAGE with mercaptoethanol; Rattus norvegicus [Roth 1978]
- x * 40500, disc gel electrophoresis in SDS; Rattus norvegicus [Roth 1974]
- x * 43000, sucrose density gradient sedimentation in the presence of urea 2 M combined with values of gel filtration; Homo sapiens [Switzer 1974]
- x * 50000 + x * 34000 + x * 39000 + x * 41000, subunit of 34000 Da is the catalytic subunit; Bos taurus [Kian 1999]
- x * 53000, sucrose density gradient sedimentation in the presence of NaCl, 1 M, combined with values of gel filtration; Homo sapiens [Switzer 1974]
- x * 57000, SDS-PAGE; Hevea brasiliensis [Gallois 1997]
- x * 60000, sucrose density gradient sedimentation in phosphate buffer combined with values of gel filtration; Homo sapiens [Switzer 1974]
- x * 68000, gel filtration in the presence of MgCl2 1 M; Rattus norvegicus [Tatibana 1995]
- dimer (2 * 34000, SDS-PAGE); Saccharolobus solfataricus [Andersen 2015]
- heterodimer; Aspergillus nidulans [Zhong 2012]
- hexamer; Bacillus subtilis, Mycobacterium tuberculosis [Li 2007, Alderwick 2011]
- hexamer (6 * 34300, SDS-PAGE); Thermus thermophilus [Esipov 2016]
- hexamer (6 * 34497, MALDI-TOF); [Bacillus] caldolyticus [Hove-Jensen 2004a]
- hexamer (6 * 34600, SDS-PAGE); Thermus thermophilus [Esipov 2016]
- hexamer (6 * 35559, calculated from sequence); Mycolicibacterium smegmatis [Donini 2017]
- hexamer (the enzyme predominates as a hexamer, glutaraldehyde cross-linking); Mycobacterium tuberculosis [Breda 2012]
- homodimer; Homo sapiens [Li 2007]
- homohexamer (6 * 35000, SDS-PAGE); Mycobacterium tuberculosis [Lucarelli 2010]
- monomer (1 * 32741, sequence calculation and SDS-PAGE); Pyrobaculum calidifontis [Bibi 2016]
- octamer (8 * 34000, SDS-PAGE); Bacillus subtilis [Arnvig 1990]
- pentamer (5 * 31000, physical and electron microscopic studies); Salmonella enterica subsp. enterica serovar Typhimurium [Switzer 1978]
- tetramer (4 * 32229, calculated from sequence); Methanocaldococcus jannaschii [Kadziola 2005]

Molecular weight:
- enzyme occurs in multiple states of aggregation; Salmonella enterica subsp. enterica serovar Typhimurium, Homo sapiens, Columba sp. [Switzer 1974, Switzer 1978, Schubert 1975, Becker 1975, Becker 2001]
- purified enzyme appears to exist as complex aggregates composed of heterogeneous components; Rattus norvegicus [Kita 1989]
- purified enzyme is in an aggregated state; Rattus norvegicus [Roth 1978]
- reversible aggregation of the enzyme subunits in phosphate buffer depends on the concentration of Mg2+ and ATP and the enzyme activity resides in the largest aggregates; Homo sapiens [Becker 2001]
- the catalytic subunit complexes with the PRPP synthetase-associated protein of 39000 Da, PAP39, to form highly aggregated forms; Rattus norvegicus [Ishijima 1997, Tatibana 1995]
- the distribution among the states of aggregation is altered by a variety of conditions; Columba sp. [Switzer 1974]
- 1000000 Da; Homo sapiens [Tatibana 1995]
- 1000000 Da (HPLC, in the presence of Mg2+ and ATP); Homo sapiens [Becker 2001]
- 1000000 Da (chromatography on DEAE-Toyopearl); Rattus norvegicus [Tatibana 1995]
- 1000000 Da (gel filtration); Rattus norvegicus [Kita 1989]
- 1000000 Da (gel filtration, isoenzymes PRSI and PRSII); Homo sapiens [Nosal 1993]
- 147000 Da (gel filtration); Methanocaldococcus jannaschii [Kadziola 2005]
- 150000 Da (gel filtration); Thermus thermophilus [Esipov 2016]
- 158000 Da (gel filtration); Thermus thermophilus [Esipov 2016]
- 160000 Da; Salmonella enterica subsp. enterica serovar Typhimurium [Switzer 1978]
- 160000 Da (ultracentrifugation); Salmonella enterica subsp. enterica serovar Typhimurium [Schubert 1975]
- 186000 Da (gel filtration); Bacillus amyloliquefaciens [Zakataeva 2012]
- 200000 Da (gel filtration); Hevea brasiliensis [Gallois 1997]
- 200000-340000 Da (sucrose density gradient sedimentation); Salmonella enterica subsp. enterica serovar Typhimurium [Schubert 1975]
- 220000 Da (gel filtration); Mycobacterium tuberculosis [Lucarelli 2010]
- 221000 Da (gel filtration); Mycolicibacterium smegmatis [Donini 2017]
- 250000-600000 Da (sucrose density gradient sedimentation); Salmonella enterica subsp. enterica serovar Typhimurium [Switzer 1974]
- 280000 Da (gel filtration); Bacillus subtilis [Arnvig 1990]
- 30400 Da (x * 30400, sedimentation equilibrium analysis of enzyme dissociated in 6 M guanidine hydrochloride); Salmonella enterica subsp. enterica serovar Typhimurium [Schubert 1975]
- 31000 Da (5 * 31000, physical and electron microscopic studies); Salmonella enterica subsp. enterica serovar Typhimurium [Switzer 1978]
- 310000 Da (gel filtration); Salmonella enterica subsp. enterica serovar Typhimurium [Schubert 1975]
- 32000 Da (recombinant enzyme, gel filtration); Pyrobaculum calidifontis [Bibi 2016]
- 32000 Da (x * 32000, SDS-PAGE); Homo sapiens [Becker 1975]
- 32229 Da (4 * 32229, calculated from sequence); Methanocaldococcus jannaschii [Kadziola 2005]
- 33800 Da (x * 33800, SDS-PAGE); Salmonella enterica subsp. enterica serovar Typhimurium [Schubert 1975]
- 34000 Da (2 * 34000, SDS-PAGE); Saccharolobus solfataricus [Andersen 2015]
- 34000 Da (8 * 34000, SDS-PAGE); Bacillus subtilis [Arnvig 1990]
- 34000 Da (x * 34000 + x * 38000 + x * 40000, SDS-PAGE, the 34000 Da subunit is the catalytic subunit); Rattus norvegicus [Kita 1989]
- 34000 Da (x * 34000 + x * 39000 + x * 41000, SDS-PAGE, the 34000 Da subunit is the catalytic subunit which appears as PRSI or PRSII); Rattus norvegicus [Tatibana 1995]
- 34000 Da (x * 34000, SDS-PAGE, cloned and purified isoenzymes PRSI and PRSII); Rattus norvegicus [Ishijima 1991]
- 34000 Da (x * 50000 + x * 34000 + x * 39000 + x * 41000, subunit of 34000 Da is the catalytic subunit); Bos taurus [Kian 1999]
- 34288 Da; Escherichia coli [Timofeev 2015]
- 34497 Da (6 * 34497, MALDI-TOF); [Bacillus] caldolyticus [Hove-Jensen 2004a]
- 34500 Da (x * 34500, SDS-PAGE); Homo sapiens [Switzer 1974]
- 34600 Da (x * 34600, isoenzyme PRSII); Homo sapiens [Becker 2001]
- 34700 Da (x * 34700, isoenzyme PRSI); Homo sapiens [Becker 2001]
- 35000 Da (6 * 35000, SDS-PAGE); Mycobacterium tuberculosis [Lucarelli 2010]
- 38000 Da (x * 34000 + x * 38000 + x * 40000, SDS-PAGE, the 34000 Da subunit is the catalytic subunit); Rattus norvegicus [Kita 1989]
- 39000 Da (x * 34000 + x * 39000 + x * 41000, SDS-PAGE, the 34000 Da subunit is the catalytic subunit which appears as PRSI or PRSII); Rattus norvegicus [Tatibana 1995]
- 39000 Da (x * 50000 + x * 34000 + x * 39000 + x * 41000, subunit of 34000 Da is the catalytic subunit); Bos taurus [Kian 1999]
- 40000 Da (x * 34000 + x * 38000 + x * 40000, SDS-PAGE, the 34000 Da subunit is the catalytic subunit); Rattus norvegicus [Kita 1989]
- 40000 Da (x * 40000, SDS-PAGE with mercaptoethanol); Rattus norvegicus [Roth 1978]
- 40500 Da (x * 40500, disc gel electrophoresis in SDS); Rattus norvegicus [Roth 1974]
- 41000 Da (x * 34000 + x * 39000 + x * 41000, SDS-PAGE, the 34000 Da subunit is the catalytic subunit which appears as PRSI or PRSII); Rattus norvegicus [Tatibana 1995]
- 41000 Da (x * 50000 + x * 34000 + x * 39000 + x * 41000, subunit of 34000 Da is the catalytic subunit); Bos taurus [Kian 1999]
- 43000 Da (x * 43000, sucrose density gradient sedimentation in the presence of urea 2 M combined with values of gel filtration); Homo sapiens [Switzer 1974]
- 50000 Da (x * 50000 + x * 34000 + x * 39000 + x * 41000, subunit of 34000 Da is the catalytic subunit); Bos taurus [Kian 1999]
- 500000-700000 Da (gel filtration); Rattus norvegicus [Sonoda 1997]
- 53000 Da (x * 53000, sucrose density gradient sedimentation in the presence of NaCl, 1 M, combined with values of gel filtration); Homo sapiens [Switzer 1974]
- 540000 Da (sucrose density gradient sedimentation); Salmonella enterica subsp. enterica serovar Typhimurium [Switzer 1969]
- 55000 Da (gel filtration); Thermoplasma volcanium [Cherney 2011]
- 550000 Da (gel filtration, cloned and purified rPRSII); Rattus norvegicus [Ishijima 1991]
- 57000 Da (x * 57000, SDS-PAGE); Hevea brasiliensis [Gallois 1997]
- 60000 Da (x * 60000, sucrose density gradient sedimentation in phosphate buffer combined with values of gel filtration); Homo sapiens [Switzer 1974]
- 68000 Da (x * 68000, gel filtration in the presence of MgCl2 1 M); Rattus norvegicus [Tatibana 1995]
- 700000-1200000 Da; Rattus norvegicus [Switzer 1974]
- 700000-1200000 Da (gel filtration, cloned and purified rPRSI); Rattus norvegicus [Ishijima 1991]
- 700000-1200000 Da (sucrose density gradient sedimentation and gel filtration); Homo sapiens [Switzer 1974]

pH optimum:
- 10.5; Pyrobaculum calidifontis [Bibi 2016]
- 6.5; Mycobacterium tuberculosis [Alderwick 2011]
- 7; Salmonella enterica subsp. enterica serovar Typhimurium, Homo sapiens [Parry 1996]
- 7.2-7.4 (erythrocyte enzyme); Homo sapiens [Switzer 1974]
- 7.3; Hevea brasiliensis [Gallois 1997]
- 7.4 (isoenzyme PRSII); Homo sapiens [Nosal 1993]
- 7.4 (rPRSII); Rattus norvegicus [Sonoda 1997]
- 7.5 (assay at); Eremothecium gossypii [Koslowsky 2008]
- 7.5 (at 40-50 mM phosphate, isoenzymes PRSI and PRSII); Homo sapiens [Nosal 1993]
- 7.6; Spinacia oleracea [Ashihara 1977]
- 7.6 (activity increases up to pH 7.2 and decreases above pH 7.6); Spinacia oleracea [Krath 2001b]
- 7.6 (assay at); Saccharolobus solfataricus [Andersen 2015]
- 8; Mycolicibacterium smegmatis [Donini 2017]
- 8 (assay at); Homo sapiens [Li 2007]
- 8 (the enzyme shows an optimum at a pH value close to 8.0); Mycobacterium tuberculosis [Lucarelli 2010]
- 8-8.5; Bacillus subtilis [Arnvig 1990]
- 8-8.6; Salmonella enterica subsp. enterica serovar Typhimurium [Switzer 1974, Switzer 1978]
- 8-8.8; Rattus norvegicus [Roth 1978, Roth 1974]
- 8.1-8.6 (for either the Mg2+ or the Mn2+ supported reaction); Salmonella enterica subsp. enterica serovar Typhimurium [Switzer 1969]
- 8.3-8.8; [Bacillus] caldolyticus [Hove-Jensen 2004a]
- 8.5 (37ºC, in Tris/ClH buffer); Spinacia oleracea [Krath 2001a]
- 8.5 (native enzyme from liver); Rattus norvegicus [Sonoda 1997]
- 8.7 (rPRSI); Rattus norvegicus [Sonoda 1997]
- 8.8 (isoenzyme PRSI); Homo sapiens [Nosal 1993]
- 9.5; Methanocaldococcus jannaschii [Kadziola 2005]

pH range:
- 10 (the activity profile declines steeply above pH 10. At least in part, this reduction in activity at high pH values may be caused by the formation of a magnesium phosphate precipitate, and consequently cause Mg2+ depletion. At lower pH the activity increases more or less linearly from pH 6.0 to pH 9.5); Methanocaldococcus jannaschii [Kadziola 2005]
- 4.5-9.5 (the enzyme shows activity across a broad range of pH levels (4.5-9.5) and is only found to be inactive at high pH 10.5); Mycobacterium tuberculosis [Alderwick 2011]
- 6-9.5 (very low activity below and above); Salmonella enterica subsp. enterica serovar Typhimurium [Switzer 1969]
- 6.5-9.3 (At pH 6.5, about 25% and 50% of maximum activity for isoenzymes PRSI and PRSII, respectively. At pH 9.3, about 40% and 60% of maximum activity for isoenzymes PRSII and PRSI, respectively); Homo sapiens [Nosal 1993]
- 6.5-9.5 (pH 6.5: about 25% of maximal activity, pH 9.5: about 80% of maximal activity); [Bacillus] caldolyticus [Hove-Jensen 2004a]
- 7-9.5 (at pH 7 and pH 9.5, about 35% and 85% of the maximal activity, respectively); Bacillus subtilis [Arnvig 1990]
- 7-9.5 (the enzyme possesses nearly 70% of its maximal activity at pH 9.5. The activity at pH 7 is 57% of the maximal one at pH 8.0); Mycobacterium tuberculosis [Lucarelli 2010]
- 9 (50% residual activity); Mycolicibacterium smegmatis [Donini 2017]

Temperature optimum:
- 30 °C (assay at); Hevea brasiliensis, Spinacia oleracea [Gallois 1997, Krath 1999]
- 37 °C (assay at); Salmonella enterica subsp. enterica serovar Typhimurium, Rattus norvegicus, Homo sapiens, Escherichia coli, Spinacia oleracea [Switzer 1969, Switzer 1978, Roth 1974, Fox 1972, Nosal 1993, Becker 1975, Green 1973, Parry 1996, Balzarini 1995, Okada 1998, Sonoda 1997, Krath 2001a, Becker 1996, Willemoes 2000, Krath 2001b, Li 2007]
- 40 °C; Spinacia oleracea [Krath 2001b]
- 55 °C; Pyrobaculum calidifontis [Bibi 2016]
- 60 °C (assay at); Saccharolobus solfataricus [Andersen 2015]
- 60-65 °C; [Bacillus] caldolyticus [Hove-Jensen 2004a]
- 85 °C; Methanocaldococcus jannaschii [Kadziola 2005]

Temperature range:
- 72-95 °C (70% of maximal activity at 72°C and 95°C); Methanocaldococcus jannaschii [Kadziola 2005]

pI:
- 4.3-4.4 (isoenzyme rPRSII); Rattus norvegicus [Ishijima 1991, Tatibana 1995]
- 4.4 (isoenzyme rPRSI); Rattus norvegicus [Ishijima 1991, Tatibana 1995]
- 4.9 (isoelectric focusing, mutant enzyme); Homo sapiens [Becker 1975]
- 5.1 (isoelectric focusing, normal enzyme); Homo sapiens [Becker 1975]
- 5.5 (two-dimensional protein electrophoresis, isoenzyme PRSI); Homo sapiens [Nosal 1993]
- 5.7 (two-dimensional protein electrophoresis, isoenzyme PRSII); Homo sapiens [Nosal 1993]
- 6.6 (isoenzyme PRSII); Homo sapiens [Becker 2001]
- 6.8 (isoenzyme PRSI); Homo sapiens [Becker 2001]
- 6.9 (calculated from sequence); Hevea brasiliensis [Yu 2017]
- 6.97 (sequence calculation); Pyrobaculum calidifontis [Bibi 2016]

pH stability:
- 7 (the enzyme retains over 70% of the activity); Rattus norvegicus [Roth 1974]
- 7.4 (62% of maximal activity, native enzyme from liver); Rattus norvegicus [Sonoda 1997]
- 7.4 (66% of maximal activity, isoenzyme rPRSI); Rattus norvegicus [Sonoda 1997]
- 7.4 (85% of maximal activity, isoenzyme PRSI); Homo sapiens [Nosal 1993]
- 8.7 (20% of maximal activity, isoenzyme rPRSII); Rattus norvegicus [Sonoda 1997]
- 8.8 (41% of maximal activity, isoenzyme PRSII); Homo sapiens [Nosal 1993]

Thermal stability:
- isoenzyme PRSII is more thermolabile than PRSI; Homo sapiens [Becker 2001]
- 49 °C; Homo sapiens [Tatibana 1995]
- 49 °C (half-life of 0.5 min and 90 min for isoenzymes rPRSII and rPRSI, respectively); Rattus norvegicus [Ishijima 1991]
- 49 °C (half-life of 250 min, 90 min and 0.5 min for native enzyme, isoenzymes rPRSI and rPRSII, respectively); Rattus norvegicus [Sonoda 1997, Tatibana 1995]
- 55 °C (inactivation of mutant enzyme proceeds faster than that of normal enzyme); Homo sapiens [Becker 1975]
- 55 °C (isoenzyme PRSII is more thermolabile than PRSI. After 10 min, isoenzyme PRSI loses about 30% of activity, isoenzyme PRSII, about 85% of activity); Homo sapiens [Nosal 1993]
- 61 °C (transition temperature of mutant enzyme K197A is 61.2°C); Bacillus subtilis [Hove-Jensen 2005]
- 62-74 °C (a highly stable enzyme, losing 50% of its activity in 10 min of incubation at 62°C, and showing a Tm of 69.3°C (without ligands) to 74.5°C (in the presence of 5 mM Mg-ATP)); Mycobacterium tuberculosis [Lucarelli 2010]
- 63 °C (transition temperature of wild-type enzyme is 62.8°C, transition temperature of mutant enzyme R199A is 62.6°C); Bacillus subtilis [Hove-Jensen 2005]
- 65 °C (half-life: 26 min); [Bacillus] caldolyticus [Hove-Jensen 2004a]
- 65 °C (half-life: 60 s); [Bacillus] caldolyticus [Hove-Jensen 2004a]
- 85 °C (at pH 9.0, half-life: 8 min); Methanocaldococcus jannaschii [Kadziola 2005]
- 90-100 °C (Pcal_1127 is thermo-stable, Pcal_1127 exhibits more than 95% residual activity after heating for 4 h at 90°C and a half-life of 15 min in the boiling water); Pyrobaculum calidifontis [Bibi 2016]

Stability:
- addition of albumin, EDTA or sulfhydryl compounds to the assay prevents loss of activity; Rattus norvegicus [Roth 1974]
- completely inactivated when phosphate is removed by dialysis; Salmonella enterica subsp. enterica serovar Typhimurium [Switzer 1969]
- dialysis against buffers such as 50 mM Tris-HCl, pH 8.0 or 50 mM HEPES-NaOH, pH 8.0 without phosphate results in a protein precipitation and complete loss of activity. The addition of 50 mM ammonium sulfate or 5 mM Mg-ATP to Tris-HCl, pH 8.0 allows the enzyme to preserve 20% of initial activity after a period of 16 h, whereas full activity is maintained with the addition of 50 mM phosphate; Mycobacterium tuberculosis [Lucarelli 2010]
- dilution of highly purified isoenzyme PRSII to 0.1 mg/ml lacking Mg2+ and ATP results in immediate loss of 65% activity and 88% activity after 3 h at 4ºC. Dilution of isoenzyme PRSI to 0.1 mg/ml lacking Mg2+ and ATP results in loss of 10% activity after 3h at 4ºC; Homo sapiens [Nosal 1993]
- high enzyme concentration, albumin, 0.05 mg/ml, EDTA, 1 mM or DTT, 1 mM stabilizes during assay; Rattus norvegicus [Roth 1978]
- Lys197 and Arg199 are important in stabilization of the transition state; Bacillus subtilis [Hove-Jensen 2005]
- Pcal_1127 is stable against denaturants, the enzyme activity is not affected by the presence of 8 M urea or 4 M guanidinium chloride; Pyrobaculum calidifontis [Bibi 2016]
- PRSII undergoes substantial immediate but reversible inactivation when diluted in phosphate buffer lacking Mg2+ and ATP; Homo sapiens [Becker 2001]
- purified enzyme, quite stable; Salmonella enterica subsp. enterica serovar Typhimurium [Switzer 1974]
- relatively stable in absence of phosphate; Bacillus subtilis [Arnvig 1990]
- repeated freezing and thawing slowly denatures the enzyme. Irreversible denaturation by reduction of the phosphate concentration to less than 5 mM, requires 25 mM phosphate or higher for complete stability. Mg2+ ions and ATP stabilize the enzyme but will not replace phosphate; Salmonella enterica subsp. enterica serovar Typhimurium [Switzer 1978]
- sulfhydryl compounds inactivate highly purified PRPP synthetase from erythrocytes, essential for stability and assay of partially purified enzyme; Homo sapiens [Switzer 1974]

Storage:
- -20°C, 50 mM potassium phosphate buffer, pH 7.5 after rapid freezing in CO2-acetone, quite stable; Salmonella enterica subsp. enterica serovar Typhimurium [Switzer 1978]
- -20ºC, Tris/HCl buffer 50 mM, pH 7.6, 50% glycerol, stable; Spinacia oleracea [Krath 2001a]
- -70ºC, glycerol 10%, stable; Bacillus subtilis [Arnvig 1990]
- -80°C, 50 mM Tris-HCl (pH 7.5), up to 7 months, no loss of activity; Mycobacterium tuberculosis [Breda 2012]
- -80ºC, potassium phosphate 50 mM, pH 7.4; Rattus norvegicus [Ishijima 1991]
- -80ºC, potassium phosphate buffer, pH 7.4, stable; Rattus norvegicus [Kita 1989]
- 0°C or -10°C, 50 mM potassium phosphate buffer, pH 7.4, stable for weeks; Salmonella enterica subsp. enterica serovar Typhimurium [Switzer 1969]
- 4°C or -20°C in 25 mM TrisHCl (pH 7.6), 50% (v/v) glycerol, purified enzyme is stable for at least 90 days when stored at; Methanocaldococcus jannaschii [Kadziola 2005]
- 4°C, 50% loss of activity after 2 months. -20ºC, rapid loss of activity; Rattus norvegicus [Roth 1978]
- 4ºC, 50% loss of activity after 2 months. -20ºC, more rapid loss of activity. Presence of substrates enhances stability during storage; Rattus norvegicus [Roth 1974]
- 4ºC, without stabilizing agents, half-life of inactivation of 21, 8 and 1 hours for native enzyme, isoenzymes rPRSI and rPRSII, respectively; Rattus norvegicus [Sonoda 1997]
- stored and diluted in the presence of phosphate 50 mM to maintain stability. With 2 mM MgATP2- or more, the enzyme is fully stable upon dilution and subsequent incubation at 37ºC; Escherichia coli [Willemoes 2000]

Enzyme: EC 2.7.6.1: ribose-phosphate diphosphokinase.

References:
[Kian 1999] Kian, I.A.; Etingof, R.N. Purine biosynthesis de novo in bovine retina: purification and characterization of amidophosphoribosyl transferase and phosphoribosyl pyrophosphate synthetase (1999), Biochemistry, 64, 648-651.
[Switzer 1969] Switzer, R.L. Regulation and mechanism of phosphoribosylpyrophosphate synthetase. I. Purification and properties of the enzyme from Salmonella typhimurium (1969), J. Biol. Chem., 244, 2854-2863.
[Ashihara 1977] Ashihara, H. Characterization of phosphoribosylpyrophosphate synthetase from spinach leaves (1977), Z. Pflanzenphysiol., 83, 379-392.
[Switzer 1974] Switzer, R.L. Phosphoribosylpyrophosphate synthetase and related pyrophosphokinases (1974), The Enzymes,3rd Ed. (Boyer,P. D. ,ed. ), 10, 607-629.
[Switzer 1978] Switzer, R.L.; Gibson, K.J. Phosphoribosylpyrophosphate synthetase (ribose-5-phosphate pyrophosphokinase) from Salmonella typhimurium (1978), Methods Enzymol., 51, 3-11.
[Roth 1978] Roth, D.G.; White, C.; Deuel, T.F. Ribosephosphate pyrophosphokinase (rat liver) (1978), Methods Enzymol., 51, 12-17.
[Arnvig 1990] Arnvig, K.; Hove-Jensen, B.; Switzer, R.L. Purification and properties of phosphoribosyl-diphosphate synthetase from Bacillus subtilis (1990), Eur. J. Biochem., 192, 195-200.
[Schubert 1975] Schubert, K.R.; Switzer, R.L.; Shelton, E. Studies of the quaternary structure and the chemical properties of phosphoribosylpyrophosphate synthetase from Salmonella typhimurium (1975), J. Biol. Chem., 250, 7492-7500.
[Ishijima 1991] Ishijima, S.; Kita, K.; Ahmad, I.; Ishizuka, T.; Taira, M.; Tatibana, M. Expression of rat phosphoribosylpyrophosphate synthetase subunits I and II in Escherichia coli. Isolation and characterization of the recombinant isoforms (1991), J. Biol. Chem., 266, 15693-15697.
[Roth 1974] Roth, D.G.; Shelton, E.; Deuel, T.F. Purification and properties of phosphoribosyl pyrophosphate synthetase from rat liver (1974), J. Biol. Chem., 249, 291-296.
[Fox 1972] Fox, I.H.; Kelley, W.N. Human phosphoribosylpyrophosphate synthetase. Kinetic mechanism and end product inhibition (1972), J. Biol. Chem., 247, 2126-2131.
[Nosal 1993] Nosal, J.M.; Switzer, R.L.; Becker, M.A. Overexpression, purification, and characterization of recombinant human 5-phosphoribosyl-1-pyrophosphate synthetase isozymes I and II (1993), J. Biol. Chem., 268, 10168-10175.
[Becker 1975] Becker, M.A.; Kostel, P.J.; Meyer, L.J. Human phosphoribosylpyrophosphate synthetase. Comparison of purified normal and mutant enzymes (1975), J. Biol. Chem., 250, 6822-6830.
[Kita 1989] Kita, K.; Otsuki, T.; Ishizuka, T.; Tatibana, M. Rat liver phosphoribosyl pyrophosphate synthetase: existence of the purified enzyme as heterogeneous aggregates and identification of the catalytic subunit (1989), J. Biochem., 105, 736-741.
[Green 1973] Green, C.D.; Martin, D.W. Characterization of a feedback-resistant phosphoribosylpyrophosphate synthetase from cultured, mutagenized hepatoma cells that overproduce purines (1973), Proc. Natl. Acad. Sci. USA, 70, 3698-3702.
[Parry 1996] Parry, R.J.; Burns, M.R.; Skae, P.N.; Hoyt, J.C.; Pal, B. Carbocyclic analogues of D-ribose-5-phosphate: synthesis and behavior with 5-phosphoribosyl alpha-1-pyrophosphate synthetases (1996), Bioorg. Med. Chem., 4, 1077-1088.
[Balzarini 1995] Balzarini, J.; Nave, J.F.; Becker, M.A.; Tatibana, M.; De Clercq, E. Kinetic properties of adenine nucleotide analogs against purified 5-phosphoribosyl-1-pyrophosphate synthetase from E. coli, rat liver and human erythrocytes (1995), Nucleosides Nucleotides, 14, 1861-1871.
[Okada 1998] Okada, N.N.; Ishizuka, T.; Isogai, E.; Suzuki, N.; Tatibana, M. Variation of phosphoribosylpyrophosphate synthetase activity in human cells (1998), Biochem. Mol. Biol. Int., 44, 1059-1067.
[Sonoda 1997] Sonoda, T.; Kita, K.; Ishijima, S.; Ishizuka, T.; Ahmad, I.; Tatibana, M. Kinetic and regulatory properties of rat liver phosphoribosylpyrophosphate synthetase complex are partly distinct from those of isolated recombinant component catalytic subunits (1997), J. Biochem., 122, 635-640.
[Eriksen 2002] Eriksen, T.A.; Kadziola, A.; Larsen, S. Binding of cations in Bacillus subtilis phosphoribosyldiphosphate synthetase and their role in catalysis (2002), Protein Sci., 11, 271-279.
[Ishijima 1997] Ishijima, S.; Asai, T.; Kita, K.; Sonoda, T.; Tatibana, M. Partial reconstitution of mammalian phosphoribosylpyrophosphate synthetase in Escherichia coli cells. Coexpression of catalytic subunits with the 39-kDa associated protein leads to formation of soluble multimeric complexes of various compositions (1997), Biochim. Biophys. Acta, 1342, 28-36.
[Krath 2001a] Krath, B.N.; Hove-Jensen, B. Implications of secondary structure prediction and amino acid sequence comparison of class I and class II phosphoribosyl diphosphate synthases on catalysis, regulation, and quaternary structure (2001), Protein Sci., 10, 2317-2324.
[Becker 2001] Becker, M.A. Phosphoribosylpyrophosphate synthetase and the regulation of phosphoribosylpyrophosphate production in human cells (2001), Prog. Nucleic Acid Res. Mol. Biol., 69, 115-148.
[Tatibana 1995] Tatibana, M.; Kita, K.; Taira, M.; Ishijima, S.; Sonoda, T.; Ishizuka, T.; Iizasa, T.; Ahmad, I. Mammalian phosphoribosyl-pyrophosphate synthetase (1995), Adv. Enzyme Regul., 35, 229-249.
[Becker 1996] Becker, M.A.; Taylor, W.; Smith, P.R.; Ahmed, M. Overexpression of the normal phosphoribosylpyrophosphate synthetase 1 isoform underlies catalytic superactivity of human phosphoribosylpyrophosphate synthetase (1996), J. Biol. Chem., 271, 19894-19899.
[Eriksen 2000] Eriksen, T.A.; Kadziola, A.; Bentsen, A.K.; Harlow, K.W.; Larsen, S. Structural basis for the function of Bacillus subtilis phosphoribosyl-pyrophosphate synthetase (2000), Nat. Struct. Biol., 7, 303-308.
[Gallois 1997] Gallois, R.; Prevot, J.C.; Clement, A.; Jacob, J.L. Purification and characterization of phosphoribosylpyrophosphate synthetase from rubber tree latex (1997), Plant Physiol., 115, 847-852.
[Krath 1999] Krath, B.N.; Hove-Jensen, B. Organellar and cytosolic localization of four phosphoribosyl diphosphate synthase isozymes in spinach (1999), Plant Physiol., 119, 497-506.
[Willemoes 2000] Willemoes, M.; Hove-Jensen, B.; Larsen, S. Steady state kinetic model for the binding of substrates and allosteric effectors to Escherichia coli phosphoribosyl-diphosphate synthase (2000), J. Biol. Chem., 275, 35408-35412.
[Krath 2001b] Krath, B.N.; Hove-Jensen, B. Class II recombinant phosphoribosyl diphosphate synthase from spinach. Phosphate independence and diphosphoryl donor specificity (2001), J. Biol. Chem., 276, 17851-17856.
[Jarori 1995] Jarori, G.K.; Murali, N.; Switzer, R.L.; Rao, B.D.N. Conformation of MgATP bound to 5-phospho-a-D-ribose 1-diphosphate synthetase by two-dimensional transferred nuclear Overhauser effect spectroscopy (1995), Eur. J. Biochem., 230, 517-524.
[Hove-Jensen 2004a] Hove-Jensen, B.; McGuire, J.N. Surface exposed amino acid differences between mesophilic and thermophilic phosphoribosyl diphosphate synthase (2004), Eur. J. Biochem., 271, 4526-4533.
[Hove-Jensen 2005] Hove-Jensen, B.; Bentsen, A.K.; Harlow, K.W. Catalytic residues Lys197 and Arg199 of Bacillus subtilis phosphoribosyl diphosphate synthase. Alanine-scanning mutagenesis of the flexible catalytic loop (2005), FEBS J., 272, 3631-3639.
[Hove-Jensen 2004b] Hove-Jensen, B. Heterooligomeric phosphoribosyl diphosphate synthase of Saccharomyces cerevisiae: combinatorial expression of the five PRS genes in Escherichia coli (2004), J. Biol. Chem., 279, 40345-40350.
[Li 2007] Li, S.; Lu, Y.; Peng, B.; Ding, J. Crystal structure of human phosphoribosylpyrophosphate synthetase 1 reveals a novel allosteric site (2007), Biochem. J., 401, 39-47.
[Koslowsky 2008] Koslowsky, S.; Riegler, H.; Bergmueller, E.; Zrenner, R. Higher biomass accumulation by increasing phosphoribosylpyrophosphate synthetase activity in Arabidopsis thaliana and Nicotiana tabacum (2008), Plant Biotechnol. J., 6, 281-294.
[Zakataeva 2012] Zakataeva, N.P.; Romanenkov, D.V.; Skripnikova, V.S.; Vitushkina, M.V.; Livshits, V.A.; Kivero, A.D.; Novikova, A.E. Wild-type and feedback-resistant phosphoribosyl pyrophosphate synthetases from Bacillus amyloliquefaciens: purification, characterization, and application to increase purine nucleoside production (2012), Appl. Microbiol. Biotechnol., 93, 2023-2033.
[Alderwick 2011] Alderwick, L.J.; Lloyd, G.S.; Lloyd, A.J.; Lovering, A.L.; Eggeling, L.; Besra, G.S. Biochemical characterization of the Mycobacterium tuberculosis phosphoribosyl-1-pyrophosphate synthetase (2011), Glycobiology, 21, 410-425.
[Cherney 2011] Cherney, M.M.; Cherney, L.T.; Garen, C.R.; James, M.N. The structures of Thermoplasma volcanium phosphoribosyl pyrophosphate synthetase bound to ribose-5-phosphate and ATP analogs (2011), J. Mol. Biol., 413, 844-856.
[Zhong 2012] Zhong, G.; Wei, W.; Guan, Q.; Ma, Z.; Wei, H.; Xu, X.; Zhang, S.; Lu, L. Phosphoribosyl pyrophosphate synthetase, as a suppressor of the sepH mutation in Aspergillus nidulans, is required for the proper timing of septation (2012), Mol. Microbiol., 86, 894-907.
[Lucarelli 2010] Lucarelli, A.P.; Buroni, S.; Pasca, M.R.; Rizzi, M.; Cavagnino, A.; Valentini, G.; Riccardi, G.; Chiarelli, L.R. Mycobacterium tuberculosis phosphoribosylpyrophosphate synthetase: biochemical features of a crucial enzyme for mycobacterial cell wall biosynthesis (2010), PLoS ONE, 5, e15494.
[Breda 2012] Breda, A.; Martinelli, L.K.; Bizarro, C.V.; Rosado, L.A.; Borges, C.B.; Santos, D.S.; Basso, L.A. Wild-type phosphoribosylpyrophosphate synthase (PRS) from Mycobacterium tuberculosis: a bacterial class II PRS? (2012), PLoS ONE, 7, e39245.
[Kadziola 2005] Kadziola, A.; Jepsen, C.H.; Johansson, E.; McGuire, J.; Larsen, S.; Hove-Jensen, B. Novel class III phosphoribosyl diphosphate synthase: structure and properties of the tetrameric, phosphate-activated, non-allosterically inhibited enzyme from Methanocaldococcus jannaschii (2005), J. Mol. Biol., 354, 815-828.
[Andersen 2015] Andersen, R.W.; Leggio, L.L.; Hove-Jensen, B.; Kadziola, A. Structure of dimeric, recombinant Sulfolobus solfataricus phosphoribosyl diphosphate synthase: a bent dimer defining the adenine specificity of the substrate ATP (2015), Extremophiles, 19, 407-415.
[Timofeev 2015] Timofeev, V.; Abramchik, Y.; Zhukhlistova, N.; Kuranova, I. Crystallization and preliminary X-ray diffraction study of phosphoribosyl pyrophosphate synthetase from E. coli (2015), Crystallogr. Rep., 60, 685-688.
[Bibi 2016] Bibi, T.; Perveen, S.; Aziz, I.; Bashir, Q.; Rashid, N.; Imanaka, T.; Akhtar, M. Pcal_1127, a highly stable and efficient ribose-5-phosphate pyrophosphokinase from Pyrobaculum calidifontis (2016), Extremophiles, 20, 821-830.
[Yu 2017] Yu, H.; Zhang, Y.; Zhang, D.; Lu, Y.; He, H.; Zheng, F.; Wang, M. Identification of a ribose-phosphate pyrophosphokinase that can interact in vivo with the anaphase promoting complex/cyclosome (2017), Int. J. Mol. Sci., 18, 617 .
[Donini 2017] Donini, S.; Garavaglia, S.; Ferraris, D.M.; Miggiano, R.; Mori, S.; Shibayama, K.; Rizzi, M. Biochemical and structural investigations on phosphoribosylpyrophosphate synthetase from Mycobacterium smegmatis (2017), PLoS ONE, 12, e0175815 .
[Esipov 2016] Esipov, R.; Abramchik, Y.; Fateev, I.; Muravyova, T.; Artemova, K.; Konstantinova, I.; Kuranova, I.; Miroshnikov, A. Recombinant phosphoribosyl pyrophosphate synthetases from Thermus thermophilus HB27 Isolation and properties (2016), Russ. J. Bioorg. Chem., 42, 512-521 .